Transport; Inner Membrane in Escherichia coli BL21(DE3)
Subsystem of iB21_1397, a genome-scale metabolic model of Escherichia coli BL21(DE3). It holds 5 reactions and 1 gene.

1. S-methylmethionine permease (periplasm) (MMETt2pp)
   H+ [periplasm] + S-Methyl-L-methionine [periplasm] → H+ [cytosol] + S-Methyl-L-methionine [cytosol]
   MetaNetX MNXR101658

2. Xanthosine transport via proton symport (periplasm) (XTSNt2rpp)
   H+ [periplasm] + Xanthosine [periplasm] ⇌ H+ [cytosol] + Xanthosine [cytosol]
   Rhea 28940, 28942; MetaNetX MNXR105246

3. Uridine transport in via proton symport (periplasm) (URIt2pp_copy2)
   H+ [periplasm] + Uridine [periplasm] ⇌ H+ [cytosol] + Uridine [cytosol]
   Rhea 29953, 29954; MetaNetX MNXR105166

4. Indole transport via proton symport, irreversible (periplasm) (INDOLEt2pp)
   H+ [cytosol] + Indole [cytosol] → H+ [periplasm] + Indole [periplasm]
   Genes: acrA [B21_00419]
   Rhea 29228, 29227; MetaNetX MNXR100835

5. Cytidine transport in via proton symport (periplasm) (CYTDt2pp_copy2)
   Cytidine [periplasm] + H+ [periplasm] ⇌ Cytidine [cytosol] + H+ [cytosol]
   Rhea 29986, 29984; MetaNetX MNXR97044